# small nucleolar RNA MRP
KEGG ortholog K14576
Symbol: RMRP

Pathways
  Ribosome biogenesis in eukaryotes (map03008)

Diseases
  Other well-defined immunodeficiency syndromes (H00107)
  Metaphyseal dysplasias (H00479)
  Metaphyseal dysplasia without hypotrichosis (H00518)
  Cartilage-hair hypoplasia (H01966)
  Anauxetic dysplasia (H01967)

Functional classification
  KEGG Orthology (KO) > Brite Hierarchies > Protein families: genetic information processing > Ribosome biogenesis
  KEGG Orthology (KO) > Brite Hierarchies > RNA family > Non-coding RNAs
  Ribosome biogenesis > Related small nucleolar RNAs > Other snoRNA
  Non-coding RNAs > Small nucleolar RNA

Genes in model organisms
  Homo sapiens (human): RMRP
  Mus musculus (house mouse): Rmrp
  Drosophila melanogaster (fruit fly): RNaseMRP:RNA

References
  Goldfarb KC and Cech TR. Targeted CRISPR disruption reveals a role for RNase MRP RNA in human preribosomal RNA processing. Genes Dev 31:59-71 (2017) doi:10.1101/gad.286963.116
